Enzyme: Transferred to 2.5.1.48
EC 4.2.99.9
Class: Lyases > Carbon-oxygen lyases > Other carbon-oxygen lyases

Comment
* Transferred entry: O-succinylhomoserine (thiol)-lyase. Now EC 2.5.1.48, cystathionine gamma-synthase

History
* EC 4.2.99.9 created 1972, deleted 2002
